# androstenedione:acceptor Delta1-oxidoreductase
KEGG reaction R09884

Equation
Androstenedione + Acceptor <=> Androsta-1,4-diene-3,17-dione + Reduced acceptor

Compounds
Acceptor (C00028)
Reduced acceptor (C00030)
Androstenedione (C00280, C19H26O2)
Androsta-1,4-diene-3,17-dione (C20144, C19H24O2)

Substrate-product pairs
Androstenedione / Androsta-1,4-diene-3,17-dione (RC00991)

Pathways
Steroid degradation (map00984)
Metabolic pathways (map01100)
Microbial metabolism in diverse environments (map01120)

Enzymes
3-oxosteroid 1-dehydrogenase (EC 1.3.99.4)

Orthologs
3-oxosteroid 1-dehydrogenase (kstD, K05898)

Cross-references
RHEA: 51059
